Automatic matches of the figure's words to Homo sapiens gene names (unchecked): GRIN3A, PAK5, GIT1, PAK6, GRIN1, PAK3, GRIN3B, CAMKK2, GRIN2A, GRIN2B, CAMK1, RAC1, RAC2, RAC3, RHOG, GRIN2C, PAK1, GRIN2D, PAK4, PAK2, ARHGEF7

Caption: Upon NMDA receptor activation, the Ca2+/Calmodulin complex activates the βCAMKK/αCaMKI pathway that in turn phosphorylates βPIX resulting in Rac activation and spine morphogenesis. PAK, a downstream effector of Rac1, regulates the actin cytoskeleton during spine formation. A feedback loop through PAK could also regulate ßPIX activity.
Paper: From neuronal activity to the actin cytoskeleton: a role for CaMKKs and ßPIX in spine morphogenesis. Lorenza Ciani, et al. Neuron. ;57(1):3-4. PMC5405797, F1
Pathway figure: From neuronal activity to the actin cytoskeleton: a role for CaMKKs and ßPIX in spine morphogenesis
